H4 receptor
Class: G protein-coupled receptor
Family: Histamine receptors
Genes: human HRH4; mouse Hrh4; rat Hrh4

Ligands:
Endogenous: CCL16 [CCL16] (agonist, full agonist; pIC50 8.1; human; PMID 15265943)
Endogenous: histamine (agonist, full agonist; pKi 7.2; rat; PMID 11561071)
Endogenous: histamine (agonist, full agonist; pKi 7.8-8.3; human; PMID 11179434, 11561071, 11181941, 11179436, 15947036, 16432504, 15454206)
Endogenous: histamine (agonist, full agonist; pKi 7.4; mouse; PMID 11561071)
Approved drug: clozapine (antagonist; pKi 6.2-6.7; human; PMID 11179434, 11561071, 11179436, 15947036)
Approved drug: clozapine (antagonist; pKi 5.5; mouse; PMID 11561071)
Approved drug: clozapine (antagonist; pKi 5.7; rat; PMID 11561071)
Approved drug: pitolisant (antagonist; pKi 4.0; human; PMID 26084539)
(R)-α-methylhistamine (agonist, full agonist; pKi 6.5-6.9; human; PMID 11179434, 11561071, 11181941, 11179436)
(R)-α-methylhistamine (agonist, full agonist; pKi 6.4; mouse; PMID 11561071)
(R)-α-methylhistamine (agonist, full agonist; pKi 6.2; rat; PMID 11561071)
(S)-α-methylhistamine (agonist, full agonist; pKi 5.5; human; PMID 11181941)
2-(3-bromophenyl)histamine (agonist, full agonist; pKi 6.0; human; PMID 15947036)
2-methylhistamine (agonist, full agonist; pKi 6.1-6.6; human; PMID 15947036, 16432504)
4-methylhistamine (agonist, full agonist, selective; pKi 7.3-8.2; human; PMID 15947036, 16432504)
N,N-dimethylhistamine (agonist, full agonist; pKi 5.9; human; PMID 16432504)
N-α-methylhistamine (agonist, full agonist; pKi 6.8-7.2; human; PMID 11181941, 11179436)
N-[3H]methylhistamine (agonist, full agonist; pKd 7.8; human; PMID 11179434)
N-ethylhistamine (agonist, full agonist; pKi 6.7; human; PMID 16432504)
N-methylhistamine (agonist, full agonist; pKi 6.5; mouse; PMID 11561071)
N-methylhistamine (agonist, full agonist; pKi 6.3; rat; PMID 11561071)
N-methylhistamine (agonist, full agonist; pKi 7.3-7.6; human; PMID 11179434, 11561071, 16432504)
HTMT (agonist, full agonist; pKi 5.9; human; PMID 11179436)
ST-1006 (agonist, selective; pKi 7.9; human; PMID 26084539)
VUF 8430 (agonist, full agonist, selective; pKi 7.5; human; PMID 17154494)
[125I]CCL16 (human) (agonist, full agonist; pKd 7.8; human; PMID 15265943)
[3H](R)-α-methylhistamine (agonist, full agonist; pKd 7.2; human; PMID 11179434)
[3H]histamine (agonist, full agonist; pKd 6.9; rat; PMID 11561071)
[3H]histamine (agonist, full agonist; pKd 7.4; mouse; PMID 11561071)
[3H]histamine (agonist, full agonist; pKd 7.4-8.4; human; PMID 11179434, 11179435, 11561071, 11181941, 10973974, 16432504)
clobenpropit (agonist, partial agonist; pKi 7.2; rat; PMID 11561071)
clobenpropit (agonist, partial agonist; pKi 7.8; mouse; PMID 11561071)
clobenpropit (agonist, partial agonist, selective; pKi 7.4-8.3; human; PMID 12606603, 11179434, 11561071, 11181941, 15947036)
dimaprit (agonist, full agonist; pKi 4.9-6.5; human; PMID 11179434, 11181941, 11179436, 15947036)
imetit (agonist, full agonist; pKi 8.2; rat; PMID 11561071)
imetit (agonist, full agonist; pKi 8.2-8.9; human; PMID 11179434, 11561071, 11181941, 11179436)
imetit (agonist, full agonist; pKi 8.2; mouse; PMID 11561071)
immepip (agonist, full agonist; pKi 7.6-8.0; human; PMID 11179434, 14640553, 11179436)
improgan (agonist, full agonist; pKi 5.2; human; PMID 11179436)
impromidine (agonist, partial agonist; pKi 7.6-7.9; human; PMID 11179434, 15947036)
methimepip (agonist, full agonist; pKi 5.7; human; PMID 15771452)
H4 antagonist 48 (antagonist; pIC50 6.5; mouse; PMID 29579390)
H4 antagonist 48 (antagonist, selective; pIC50 7.6; human; PMID 29579390)
INCB-38579 (antagonist, selective; pKi 8.3; human; PMID 26084539)
JNJ 7777120 (antagonist, selective; pKi 7.8-8.3; human; PMID 15947036, 14722321, 16854056)
JNJ-10191584 (antagonist; pKi 7.1; human; PMID 15454206)
JNJ-39758979 (antagonist, selective; pKi 7.9; human; PMID 26084539, 24495018)
MK-0249 (antagonist; pKi 5.0; human; PMID 26084539)
SENS-111 (antagonist; human; PMID 31347148)
[3H]JNJ 7777120 (antagonist; pKd 8.4; human; PMID 14722321)
[3H]pyrilamine (antagonist; pKd 7.5; human; PMID 11179435)
adriforant (antagonist, selective; pKi 8.3; human; PMID 26084539)
burimamide (antagonist; pKi 6.1; mouse; PMID 11561071)
burimamide (antagonist; pKi 6.7-7.4; human; PMID 11179434, 11561071, 11181941, 11179436, 15947036)
burimamide (antagonist; pKi 6.0; rat; PMID 11561071)
ciproxifan (antagonist; pKi 5.7; human; PMID 12606603, 15294456, 26084539)
conessine (antagonist; pKi 5.0; human; PMID 26084539)
iodophenpropit (antagonist; pKi 7.7; human; PMID 11179436)
thioperamide (antagonist; pKi 7.6; mouse; PMID 11561071)
thioperamide (antagonist; pKi 7.6; rat; PMID 11561071)
thioperamide (antagonist, selective; pKi 6.3-7.6; human; Selective for H3/H4 compared to H1 and H3.; PMID 12606603, 15294456, 11179434, 11561071, 11181941, 11179436)
toreforant (antagonist; pKi 7.1; human)